Ibotenic Acid
Homo sapiens, Comparative Toxicogenomics Database, MeSH D007051

Effects on cell and tissue processes:
- Dextromethorphan inhibits the reaction [Ibotenic Acid affects cellular calcium ion homeostasis], in Neurons (PMID 33713149)
- Ibotenic Acid affects cellular calcium ion homeostasis, in Neurons (PMID 33713149)
- Phencyclidine inhibits the reaction [Ibotenic Acid affects cellular calcium ion homeostasis], in Neurons (PMID 33713149)
